FHL5 (four and a half LIM domains 5)
Homo sapiens, CollecTRI2

Regulator class: transcription cofactor
Content: signed links from curated resources and from text mining of abstracts (ExTRI2); counts in brackets are statements of an increase or a decrease

Activated targets (1):
- VEGFA (vascular endothelial growth factor A): ExTRI2; PMID 16185697

Targets with no sign in the literature, given a positive sign by the database's default rules (3):
- FN1 (fibronectin 1): ExTRI2; PMID 37017084
- FOXL1 (forkhead box L1): ExTRI2; PMID 37017084
- UFL1 (UFM1 specific ligase 1): ExTRI2; PMID 37017084
